Relations of Homo sapiens CELF2-AS1 in Comparative Toxicogenomics Database, through Pathway Commons
Pathway Commons computed the links between genes from records about chemicals. Many just mean that two genes share a chemical or a treatment in the cited papers.

CELF2-AS1 has its expression controlled by NOG [PMID 27188386].
CELF2-AS1 is affected by Resveratrol [PMID 23557933]; dorsomorphin [PMID 27188386]; vorinostat [PMID 27188386].